Pathway: L-lysine biosynthesis via DAP pathway
Organism: Bradyrhizobium diazoefficiens (strain JCM 10833 / BCRC 13528 / IAM 13628 / NBRC 14792 / USDA 110)

Class: Amino-acid biosynthesis

Sub-pathway: (S)-tetrahydrodipicolinate from L-aspartate
Step 3 of 4: 4-hydroxy-tetrahydrodipicolinate synthase, gene dapA (bll5072), UniProt Q9RH76, EC 4.3.3.7
  L-aspartate 4-semialdehyde + pyruvate = (2S,4S)-4-hydroxy-2,3,4,5-tetrahydrodipicolinate + H2O + H(+) [RHEA:34171]
  Location: Cytoplasm
  Evidence for the pathway: by sequence model
Step 4 of 4: 4-hydroxy-tetrahydrodipicolinate reductase, gene dapB (blr0685), UniProt Q89WK2, EC 1.17.1.8
  (S)-2,3,4,5-tetrahydrodipicolinate + NAD(+) + H2O = (2S,4S)-4-hydroxy-2,3,4,5-tetrahydrodipicolinate + NADH + H(+) [RHEA:35323]
  (S)-2,3,4,5-tetrahydrodipicolinate + NADP(+) + H2O = (2S,4S)-4-hydroxy-2,3,4,5-tetrahydrodipicolinate + NADPH + H(+) [RHEA:35331]
  Location: Cytoplasm
  Evidence for the pathway: by sequence model

Sub-pathway: LL-2,6-diaminopimelate from (S)-tetrahydrodipicolinate (succinylase route)
Step 1 of 3: 2,3,4,5-tetrahydropyridine-2,6-dicarboxylate N-succinyltransferase, gene dapD (blr8104), UniProt Q89BP4, EC 2.3.1.117
  (S)-2,3,4,5-tetrahydrodipicolinate + succinyl-CoA + H2O = (S)-2-succinylamino-6-oxoheptanedioate + CoA [RHEA:17325]
  Location: Cytoplasm
  Evidence for the pathway: by sequence model
Step 3 of 3: Succinyl-diaminopimelate desuccinylase, gene dapE (blr8106), UniProt Q89BP2, EC 3.5.1.18
  N-succinyl-(2S,6S)-2,6-diaminopimelate + H2O = (2S,6S)-2,6-diaminopimelate + succinate [RHEA:22608]
  Cofactors: Zn(2+), Co(2+)
  Function: Catalyzes the hydrolysis of N-succinyl-L,L-diaminopimelic acid (SDAP), forming succinate and LL-2,6-diaminopimelate (DAP), an intermediate involved in the bacterial biosynthesis of lysine and meso-diaminopimelic acid, an essential component of bacterial cell walls.
  Evidence for the pathway: by sequence model

Sub-pathway: DL-2,6-diaminopimelate from LL-2,6-diaminopimelate
Step 1 of 1: Diaminopimelate epimerase, gene dapF (bll0477), UniProt Q89X45, EC 5.1.1.7
  (2S,6S)-2,6-diaminopimelate = meso-2,6-diaminopimelate [RHEA:15393]
  Location: Cytoplasm
  Function: Catalyzes the stereoinversion of LL-2,6-diaminopimelate (L,L-DAP) to meso-diaminopimelate (meso-DAP), a precursor of L-lysine and an essential component of the bacterial peptidoglycan.
  Evidence for the pathway: by sequence model
